Reaction: a 3beta-hydroxysteroid-4alpha-carboxylate (MNXM102297) + NAD(+) (MNXM8) = NADH (MNXM10) + CO2 (MNXM13) + a 3-oxosteroid (MNXM734939)
Not balanced or not checked.
Compounds:
- a 3beta-hydroxysteroid-4alpha-carboxylate (MNXM102297; chebi:136966), C20H30O3*, charge -1, SMILES [*]C1CCC2C3CCC4[C@H](C(=O)[O-])[C@@H](O)CCC4(C)C3CCC12C
- NAD(+) (MNXM8; chebi:57540), C21H26N7O14P2, charge -1, SMILES NC(=O)C1=CC=C[N+]([C@@H]2O[C@H](COP(=O)([O-])OP(=O)([O-])OC[C@H]3O[C@@H](N4C=NC5=C4N=CN=C5N)[C@H](O)[C@@H]3O)[C@@H](O)[C@H]2O)=C1
- NADH (MNXM10; chebi:57945), C21H27N7O14P2, charge -2, SMILES NC(=O)C1=CN([C@@H]2O[C@H](COP(=O)([O-])OP(=O)([O-])OC[C@H]3O[C@@H](N4C=NC5=C4N=CN=C5N)[C@H](O)[C@@H]3O)[C@@H](O)[C@H]2O)C=CC1
- CO2 (MNXM13; chebi:16526), CO2, charge 0, SMILES O=C=O
- a 3-oxosteroid (MNXM734939; chebi:47788), C19H29O*, charge 0, SMILES [*]C1CCC2C3CCC4CC(=O)CCC4(C)C3CCC12C

The same reaction in each source database:
- MetaCyc: a 3beta-hydroxy-4alpha-carboxysteroid + NAD+ => a 3-oxosteroid + NADH + CO2
- Rhea: a 3beta-hydroxysteroid-4alpha-carboxylate + NAD(+) = a 3-oxosteroid + CO2 + NADH

Names: 3beta-hydroxysteroid-4alpha-carboxylate 3-dehydrogenase (decarboxylating); plant 3beta-hydroxysteroid-4alpha-carboxylate 3-dehydrogenase (decarboxylating)
EC numbers: 1.1.1.170 (3beta-hydroxysteroid-4alpha-carboxylate 3-dehydrogenase (decarboxylating)); 1.1.1.418 (plant 3beta-hydroxysteroid-4alpha-carboxylate 3-dehydrogenase (decarboxylating))
Source identifiers: MetaCyc RXN-20374, Rhea 34775
MetaNetX MNXR167006
